MNXR167979: reaction in the MetaNetX namespace

Reaction: (9Z,12Z,15Z)-octadecatrienoate (MNXM1108303) + H(+) (MNXM1) + 1-octadecanoyl-sn-glycero-3-phosphocholine (MNXM734086) = 1-octadecanoyl-2-(9Z,12Z,15Z-octadecatrienoyl)-sn-glycero-3-phosphocholine (MNXM69546) + H2O (WATER)
Mass and charge balanced.
Compounds:
- (9Z,12Z,15Z)-octadecatrienoate (MNXM1108303; chebi:32387), C18H29O2, charge -1, SMILES CC/C=C\C/C=C\C/C=C\CCCCCCCC(=O)[O-]
- H(+) (MNXM1; mnx:PROTON), H, charge 1, SMILES [H+]
- 1-octadecanoyl-sn-glycero-3-phosphocholine (MNXM734086; chebi:73858), C26H54NO7P, charge 0, SMILES CCCCCCCCCCCCCCCCCC(=O)OC[C@@H](O)COP(=O)([O-])OCC[N+](C)(C)C
- 1-octadecanoyl-2-(9Z,12Z,15Z-octadecatrienoyl)-sn-glycero-3-phosphocholine (MNXM69546; chebi:78022), C44H82NO8P, charge 0, SMILES CC/C=C\C/C=C\C/C=C\CCCCCCCC(=O)O[C@H](COC(=O)CCCCCCCCCCCCCCCCC)COP(=O)([O-])OCC[N+](C)(C)C
- H2O (WATER; mnx:WATER), H2O, charge 0, SMILES [H]O[H]

The same reaction in each source database:
- Rhea 41307: 1-octadecanoyl-2-(9Z,12Z,15Z-octadecatrienoyl)-sn-glycero-3-phosphocholine + H2O = (9Z,12Z,15Z)-octadecatrienoate + 1-octadecanoyl-sn-glycero-3-phosphocholine + H(+)
